SS18 (SS18 subunit of BAF chromatin remodeling complex)
Homo sapiens, CollecTRI2

Regulator class: transcription cofactor
Content: signed links from curated resources and from text mining of abstracts (ExTRI2); counts in brackets are statements of an increase or a decrease

Activated targets (18):
- BCL2 (BCL2 apoptosis regulator): ExTRI2; PMID 22797074, 32141887
- NCOA3 (nuclear receptor coactivator 3): ExTRI2 (2 up, 0 down); PMID 21454665
- SSX2 (SSX family member 2): ExTRI2; PMID 26947017
- CHGA (chromogranin A): ExTRI2; PMID 17667940
- NKX2-8 (NK2 homeobox 8): ExTRI2; PMID 37790495
- YAP1 (Yes1 associated transcriptional regulator): ExTRI2 (3 up, 0 down); PMID 30814111, 36920288
- SRC (SRC proto-oncogene, non-receptor tyrosine kinase): ExTRI2; PMID 23580575
- SSX1 (SSX family member 1): ExTRI2; PMID 20198325
- AXIN2 (axin 2): ExTRI2; PMID 26905812
- NTRK1 (neurotrophic receptor tyrosine kinase 1): ExTRI2; PMID 29533464
- BCOR (BCL6 corepressor): ExTRI2; PMID 27914109
- CCND1 (cyclin D1): ExTRI2 (2 up, 0 down); PMID 18267106
- SHCBP1 (SHC binding and spindle associated 1): ExTRI2; PMID 27572315
- TRPS1 (transcriptional repressor GATA binding 1): ExTRI2; PMID 36162599
- HNF4A (hepatocyte nuclear factor 4 alpha): ExTRI2; PMID 24166495
- CREB1 (cAMP responsive element binding protein 1): ExTRI2 (3 up, 0 down); PMID 35556229
- CTNNB1 (catenin beta 1): ExTRI2 (4 up, 0 down); PMID 24166495, 36920288, 23921231
- TWIST1 (twist family bHLH transcription factor 1): ExTRI2; PMID 24051309

Repressed targets (11):
- MCL1 (MCL1 apoptosis regulator, BCL2 family member): ExTRI2; PMID 22797074
- BCL2A1 (BCL2 related protein A1): ExTRI2; PMID 22797074
- MDM2 (MDM2 proto-oncogene): ExTRI2 (1 up, 2 down); PMID 18234968
- EGR1 (early growth response 1): ExTRI2 (0 up, 4 down); PMID 18519690, 21118966, 28056055
- BBC3 (BCL2 binding component 3): ExTRI2; PMID 18234968
- CDKN1A (cyclin dependent kinase inhibitor 1A): ExTRI2 (0 up, 2 down); PMID 24989082, 18234968
- MYLK (myosin light chain kinase): ExTRI2; PMID 20198325
- PMAIP1 (phorbol-12-myristate-13-acetate-induced protein 1): ExTRI2; PMID 18234968
- CDKN2A (cyclin dependent kinase inhibitor 2A): ExTRI2; PMID 28056055
- SMARCB1 (SWI/SNF related BAF chromatin remodeling complex subunit B1): ExTRI2 (1 up, 2 down); PMID 26520417, 34078620, 29038346
- TP53 (tumor protein p53): ExTRI2 (0 up, 2 down); PMID 18234968

Targets with no sign in the literature, given a positive sign by the database's default rules (11):
- IGF2 (insulin like growth factor 2): ExTRI2; PMID 17018603
- SOX2 (SRY-box transcription factor 2): ExTRI2; PMID 23540691
- CD44 (CD44 molecule (IN blood group)): ExTRI2; PMID 17018603
- BANF1 (barrier to autointegration nuclear assembly factor 1): ExTRI2; PMID 34078620
- LATS1 (large tumor suppressor kinase 1): ExTRI2; PMID 30814111
- MOB1A (MOB kinase activator 1A): ExTRI2; PMID 30814111
- MED1 (mediator complex subunit 1): ExTRI2; PMID 16926188
- SS18L1 (SS18L1 subunit of BAF chromatin remodeling complex): ExTRI2; PMID 11435705
- TLE1 (TLE family member 1, transcriptional corepressor): ExTRI2; PMID 32141887
- PRC1 (protein regulator of cytokinesis 1): ExTRI2; PMID 31681608
- SS18L2 (SS18 like 2): ExTRI2; PMID 11435705
